FAIM2: pathway-derived functional interactions
Reactome functional interaction network. Organism: Homo sapiens.

- FAIM2 is functionally linked, without direction, to [same complex, shared input] FAS.